L-2-amino-3-oxobutanoic acid zwitterion (Homo sapiens): relations recorded in HumanCyc
These relations were computed from reaction records, so a cited paper may support only one of the underlying steps.

L-2-amino-3-oxobutanoic acid zwitterion is produced from acetyl-CoA(4-); glycine zwitterion.
L-2-amino-3-oxobutanoic acid zwitterion is used to produce ammonioacetone.